Pathway: biotin biosynthesis
Organism: Clostridium botulinum (strain Langeland / NCTC 10281 / Type F)

Class: Cofactor biosynthesis

Sub-pathway: biotin from 7,8-diaminononanoate
Step 1 of 2: ATP-dependent dethiobiotin synthetase BioD, gene bioD (CLI_2308), UniProt A7GFJ8, EC 6.3.3.3
  (7R,8S)-7,8-diammoniononanoate + CO2 + ATP = (4R,5S)-dethiobiotin + ADP + phosphate + 3 H(+) [RHEA:15805]
  Cofactors: Mg(2+)
  Location: Cytoplasm
  Function: Catalyzes a mechanistically unusual reaction, the ATP-dependent insertion of CO2 between the N7 and N8 nitrogen atoms of 7,8-diaminopelargonic acid (DAPA, also called 7,8-diammoniononanoate) to form a ureido ring.
  Evidence for the pathway: by sequence model
Step 2 of 2: Biotin synthase, gene bioB (CLI_2309), UniProt A7GFJ9, EC 2.8.1.6
  (4R,5S)-dethiobiotin + (sulfur carrier)-SH + 2 reduced [2Fe-2S]-[ferredoxin] + 2 S-adenosyl-L-methionine = (sulfur carrier)-H + biotin + 2 5'-deoxyadenosine + 2 L-methionine + 2 oxidized [2Fe-2S]-[ferredoxin] [RHEA:22060]
  Cofactors: [4Fe-4S] cluster, [2Fe-2S] cluster
  Evidence for the pathway: by sequence model
